5-hydroxybenzimidazole (cpd15825) in ModelSEED biochemistry

formula C7H6N2O, charge 0, mass 134.0

BiGG 5hbzid

Formed in:
- Riboflavin <=> 5-hydroxybenzimidazole + unknown riboflavin degradation product (rxn10423)
Consumed in:
- Nicotinate ribonucleotide + 5-hydroxybenzimidazole <=> H+ + Niacin + N1-(5-Phospho-alpha-D-ribosyl)-5-hydroxybenzimidazole (rxn10582)